Mir217 (MGI:MGI:2676893)
GO-CAM causal activity model. Organism: Mus musculus.

Annotated activities:
- Mir217 acts causally upstream of or within negative regulation of osteoblast differentiation [direct assay: PMID 21628588]
- Mir217 acts causally upstream of or within cellular response to amino acid stimulus (occurs in liver) [direct assay: PMID 20548288]
- Mir217 acts causally upstream of or within negative regulation of gene expression [direct assay: PMID 21628588]
- Mir217 acts causally upstream of or within cellular response to lipopolysaccharide [direct assay: PMID 18762567]
- Mir217 acts causally upstream of or within cellular response to leukemia inhibitory factor [expression pattern: PMID 20439489]